MNXR184678: reaction in the MetaNetX namespace

Reaction: a reduced two electron carrier (MNXM36) + Ox-Thioredoxin (MNXM729080) = Red-Thioredoxin (MNXM741336) + Acceptor (MNXM8975)
Not balanced or not checked.

The same reaction in each source database:
- ModelSEED rxn42568: Donor-H2 + Ox-Thioredoxin = Acceptor + Red-Thioredoxin
